D-sorbitol degradation II

Source: MetaCyc pathway diagram

Identifier: SORBDEG-PWY

Processes:
1. NAD+ + D-sorbitol 6-phosphate <=> NADH + keto-D-fructose 6-phosphate + H+
   catalysed by: SorD; SrlD (inhibited by 5-phospho-D-arabinonate, N-ethylmaleimide, diethylpyrocarbonate, D-mannopyranose 6-phosphate, 5-phospho-D-arabinonohydroxamate); SrlD
